Compound: (+)-2,7-Dideoxypancratistatin
KEGG compound C12256

## Properties
- Formula: C14H15NO6
- Exact mass: 293.0899
- Mol weight: 293.272

## Cross-references
- PubChem: 14401
- ChEBI: 31017
- NIKKAJI: J1.705.230F
